One subsystem of Smallbone2013 - Yeast metabolic model with linlog rate law (BioModels BIOMD0000000471), a genome-scale metabolic model of Saccharomyces cerevisiae S288C: 4 reactions.
The model assigns no subsystems; reactions are grouped by the KEGG pathway of their KEGG reaction, so a group may be only a fragment of its pathway.

reaction | equation | compartment | EC | gene rule | PMID
citrate to cis-aconitate(3-) | citrate <-> cis-aconitate | cell | - | - | -
cis-aconitate(3-) to isocitrate | cis-aconitate <-> isocitrate | cell | - | - | -
glycine hydroxymethyltransferase | L-serine + THF <-> 5,10-methylenetetrahydrofolate + L-glycine | cell | - | - | -
malate dehydrogenase | (S)-malate + NAD <-> NADH + oxaloacetate | cell | - | - | -

Subsystem: Glyoxylate and dicarboxylate metabolism